TRIM41: innate immunity interactions
Curated in InnateDB. Organism: Homo sapiens.

AES interacts with TRIM41 (physical association). two hybrid, PMID 25416956
APP interacts with TRIM41 (physical association). protein array, PMID 21832049
IKBKG interacts with TRIM41 (physical association). protein array, PMID 20098747
ZNF562 interacts with TRIM41 (physical association). anti tag coimmunoprecipitation, epithelial cell, embryonic kidney cell line, PMID 26186194